Drug: Pentamycin (JAN)
KEGG drug D01829
Also called: Fungchromin (INN)

[Properties]
  Formula: C35H58O12
  Exact mass: 670.3928
  Mol weight: 670.83
  Type: PK
  Sequence: 0 Mak  1 Mad  2 Mad  3 Mad  4 Mad  5 Mad  6 Mtk  7 Mak  8 Mak 9 Mak  10 Mak  11 Mak  12 Mak

[Efficacy]
  Antifungal, Antiprotozoal

[Classification]
  Anatomical Therapeutic Chemical (ATC) classification > G GENITO URINARY SYSTEM AND SEX HORMONES > G01 GYNECOLOGICAL ANTIINFECTIVES AND ANTISEPTICS > G01A ANTIINFECTIVES AND ANTISEPTICS, EXCL. COMBINATIONS WITH CORTICOSTEROIDS > G01AA Antibiotics > G01AA11 Pentamycin
  Antimicrobials > Antifungals > Cell membrane function inhibitor > Polyene macrolide
  Antimicrobials abbreviations > Antifungals > Cell membrane function inhibitor > Polyene macrolide

[Comment]
  Polyene
  Same as: C13299
  ATC code: G01AA11

[Cross-references]
  CAS: 6834-98-6
  PubChem: 7848891
  ChEBI: 31639
  LigandBox: D01829
  J-GLOBAL: J15.569A
